Pathway figure: The roles of ADAR1-mediated RNA editing in Multiple myeloma (MM), basal cell carcinoma (BCC) and medulloblastoma (MB)
Paper: ADAR, the carcinogenesis mechanisms of ADAR and related clinical applications. Yue Zhang, et al. Ann Transl Med. 2019 Nov;7(22):686. PMC6944604, F2
Possible Homo sapiens genes, matched automatically to the figure's text: SUFU, GLI1, DYRK1A, NEIL1

Caption: The roles of ADAR1-mediated RNA editing in Multiple myeloma (MM), basal cell carcinoma (BCC) and medulloblastoma (MB). In MM, 1q21 amplification, inflammatory cytokines and immunomodulatory drugs (IMiDs) upregulate ADAR1 editing activity. Increased ADAR1 edits glioma-associated oncogene 1 (GLI1) and stabilizes GLI1 expression by preventing the binding of its negative regulator, suppressor of fused (SUFU). Edited GLI1 activates the Hedgehog signaling pathway and promote malignant regeneration of MM. In MB and BCC, edited GLI1 is less accessible to its activator, Dual specificity tyrosine-phosphorylation-regulated kinase 1A (DYRK1A) and shows reduced oncogenic potential. In addition, edited endonuclease 8-like 1 (NEIL1) in MM shows reduced oxidative damage repair ability.
